# Cers6 (Ceramide synthase 6, Q8C172), Mus musculus

Lipid metabolism enzyme curated in SwissLipids (SLP:000000119). Curated reactions: 3.

- octadecasphinganine + tetradecanoyl-CoA => H+ + N-(tetradecanoyl)-sphinganine + CoA [RHEA:36572]
- hexadecanoyl-CoA + sphinganine => CoA + H+ + N-hexadecanoylsphinganine [RHEA:36540]
- octadecanoyl-CoA + sphinganine => CoA + H+ + N-(octadecanoyl)-sphinganine [RHEA:36548]